TRP1 (SGD:S000002414)
GO-CAM causal activity model. Organism: Saccharomyces cerevisiae S288C.

Annotated activities:
- TRP1 acts in L-tryptophan biosynthetic process [mutant phenotype: PMID 10790693]
- TRP1 has phosphoribosylanthranilate isomerase activity [direct assay: PMID 3286643]
Other statements:
- TRP1 (located in cytoplasm) [high throughput direct assay: PMID 14562095]